# Plasma cells
Organism: Homo sapiens
Source: PanglaoDB, cell type

Members (82):
- ABCB9, AMPD1, ANGPT4, ATXN8OS, BHLHA15, CCR10, CD19, CD24, CD27, CD37, CD38, CD40, CD74, CD79A, CD9, CD93, CXCR4, CYCS, DENND5B, DIABLO, EAF2, ENPP1, FCGR2B, FCRL2, GNG7, GPR25, GUSBP11, GZMB, H2AC4, H2BC7, HLA-DOB, HTRA2, IGHA1, IGHA2, IGHD, IGHE, IGHG1, IGHG2, IGHG3, IGHG4, IGHM, IGKC, IGLC2, IGLC3, IGLC7, IGLV3-1, IL16, IRF4, JCHAIN, KCNA3
- KCNG2, KLF4, LIME1, MAN1A1, MANEA, MAST1, MROH7, MS4A1, MS4A4A, MZB1, P2RX5, PAX7, PDK1, PIAS1, PNOC, PPIB, PRDM1, RASGRP3, REN, RGS13, SDC1, SIK1, SPAG4, SSR4, ST6GALNAC4, TGM5, TMEM156, TNFRSF13B, TNFRSF17, UGT2B17, ZBP1, ZNF165